Pathway figure: Therapeutic Potential of Targeting the SUMO Pathway in Cancer
Paper: Therapeutic Potential of Targeting the SUMO Pathway in Cancer. Antti Kukkula, et al. Cancers (Basel). 2021 Sep;13(17):4402. PMC8431684, F1

Caption: The enzymatic SUMO cascade. (A) SENPs cleave off amino acids from precursor SUMO to produce a mature SUMO. (B) SAE1/SAE2 forms of a thioester bond between SUMO’s GG and catalytic cysteine residue of SAE1/2. (C) Thioester bond is formed between SUMO’s GG and catalytic cysteine residue of Ubc9. (D) Ubc9 catalyzes formation of an isopeptide bond between GG and target substrate’s lysine residue often with assistance of an E3 ligase. (E) SENPs deconjugate SUMO from the substrate.
